Reaction catalysed:
- Endonucleolytic cleavage of DNA to give specific double-stranded fragments with terminal 5'-phosphates
Cofactors recorded on its proteins: Mg(2+) (5), S-adenosyl-L-methionine (5)

Swiss-Prot proteins (5 in 5 organisms):
- Bacillus cereus (strain ATCC 10987 / NRS 248): res (P25241)
- Escherichia coli: res (Q5ZND2)
- Escherichia phage P1 (Bacteriophage P1): res (P08764)
- Haemophilus influenzae (strain ATCC 51907 / DSM 11121 / KW20 / Rd): res (P44105)
- Salmonella typhimurium (strain LT2 / SGSC1412 / ATCC 700720): res (P40815)

This is EC 3.1.21.5, type III site-specific deoxyribonuclease.
Other names: type III restriction enzyme
Class: Hydrolases (EC 3.-.-.-) > Acting on ester bonds (EC 3.1.-.-) > Endodeoxyribonucleases producing 5'-phosphomonoesters (EC 3.1.21.-)
Comments:
- Has an absolute requirement for ATP, but does not hydrolyze it; S-adenosyl-L-methionine stimulates the reaction, but is not absolutely required.
- Recognize specific short DNA sequences and cleave a short distance away from the recognition sequence.
- Exist as complexes with enzymes of similar specificity listed under EC 2.1.1.72 or EC 2.1.1.73.
- See the REBASE database for a complete list of these enzymes: http://rebase.neb.com/rebase/
- Formerly EC 3.1.24.3 and EC 3.1.24.4.
